Type: complex
Organism: Homo sapiens

Targets:
- [this complex] is a component of 48S_initiation_complex (complex). PMID 35489072

Regulator: 43S_pre_initiation_complex
Identifier: SIGNOR-C453
Members: EIF1, EIF5, 40S cytosolic small ribosomal subunit, EIF3_complex, Ternary_GTP_eIF2_tRNA_complex